Automatic matches of the figure's words to Mus musculus gene names (unchecked): Mvk, Mvd, H20, oh

Caption: The biosynthetic steps of the mevalonic acid pathway toward the synthesis of terpenes.
Paper: Fundamental Chemistry of Essential Oils and Volatile Organic Compounds, Methods of Analysis and Authentication. Nicholas J. Sadgrove, et al. Plants (Basel). 2022 Mar;11(6):789. PMC8955314, F2
Pathway figure: Fundamental Chemistry of Essential Oils and Volatile Organic Compounds, Methods of Analysis and Authentication
